MNXR122128: reaction in the MetaNetX namespace

Reaction: beta-amyrin + a reduced flavin + O2 = an oxidized flavin + sophoradiol + H2O
Not balanced or not checked.
Compounds:
- beta-amyrin (MNXM1077; chebi:10352), C30H50O, charge 0, SMILES CC1(C)CC[C@]2(C)CC[C@]3(C)C(=CC[C@@H]4[C@@]5(C)CC[C@H](O)C(C)(C)[C@@H]5CC[C@]43C)[C@@H]2C1
- a reduced flavin (MNXM728238; chebi:62787), C12H11N4O2*, charge 0, SMILES [*]N1C2=CC(C)=C(C)C=C2NC2=C1NC(=O)NC2=O
- O2 (MNXM735438; chebi:15379), O2, charge 0, SMILES O=O
- an oxidized flavin (MNXM729100; chebi:60531), C12H8N4O2*, charge -1, SMILES [*]N1C2=CC(C)=C(C)C=C2N=C2C(=O)[N-]C(=O)N=C21
- sophoradiol (MNXM736973; chebi:62458), C30H50O2, charge 0, SMILES CC1(C)C[C@@H](O)[C@]2(C)CC[C@]3(C)C(=CC[C@@H]4[C@@]5(C)CC[C@H](O)C(C)(C)[C@@H]5CC[C@]43C)[C@@H]2C1
- H2O (WATER; mnx:WATER), H2O, charge 0, SMILES [H]O[H]
EC numbers: 1.14.14.M31

The same reaction in each source database:
- MetaCyc RXN-8083: beta-amyrin + a reduced [NADPH-hemoprotein reductase] + dioxygen => sophoradiol + an oxidized [NADPH-hemoprotein reductase] + H2O
